Organism: Burkholderia orbicola (strain AU 1054)

Sub-pathway: GMP from XMP (L-Gln route)
Step 1 of 1: GMP synthase [glutamine-hydrolyzing], gene guaA (Bcen_6088), UniProt Q1BHF2, EC 6.3.5.2
  XMP + L-glutamine + ATP + H2O = GMP + L-glutamate + AMP + diphosphate + 2 H(+) [RHEA:11680]
  Evidence for the pathway: by sequence model

Pathway: GMP biosynthesis (purine metabolism) in Burkholderia orbicola (strain AU 1054).
